MNXR183850: reaction in the MetaNetX namespace

Reaction: 2-methylpropanoyl-CoA + 2 Malonyl-acyl-carrierprotein- + 9 NADPH = 9 NADP(+) + 8-Methyl-6-nonenoic acid + CoA + 2 ACP + 5 H2O
Not balanced or not checked.

The same reaction in each source database:
- ModelSEED rxn41088: 9 NADPH + 8 H+ + Isobutyryl-CoA + 2 Malonyl-acyl-carrierprotein- = 5 H2O + 9 NADP + CoA + 2 ACP + 8-Methyl-6-nonenoic acid
